Curated chemical-gene interactions, Comparative Toxicogenomics Database
Organism: Mus musculus

The compound results in decreased expression of mRNA:
- Abcd3, Acaa1b, Acaa2, Acat1, Acnat1, Acnat2, Acot1, Acot12, Acot3, Acot4, Acot5, Acox1, Acsf2, Acsl1, Acta1, Adh1, Adh7, Agt, Aif1, Akr1c18, Angptl3, Ank2, Anks6, Apoa1, Apon, Arrdc3, Atp4a, Atp6v0d2, Axin2, Bhlha15, C1qb, C1qc, C5ar1, Ccl12, Ccl6, Cd209a, Cd28, Cd7, Cdhr5, Cers6, Ces1e, Ces1f, Cited1, Clec4f, Clstn3, Cnn1, Cpt1b, Cpt2, Creb3l3, Crp, Csad, Csf1r, Csmd1, Cyp1a2, Cyp2c23, Cyp2d10, Cyp2j6, Cyp3a11, Cyp3a16, Cyp4a10, Cyp4a14, Cyp4a31, Cyp4a32, Decr1, Derl3, Dio3, Dnase2b, Ech1, Ehhadh, Enpp5, Entpd2, Ephx2, Evi2a, F13a1, Fabp1, Fabp2, Fgd2, Folr2, Gldc, Gls2, Gstk1, Hadh, Hadha, Hadhb, Hopx, Hrg, Hsdl2, Kctd12, Klb, Krt23, Lgals4, Lpl, Lrmda, Ly86, Mapt, Meiob, Mgll, Miox, Mlycd, Mme, Nr0b2, Pctp, Pde4a, Pemt, Pex11a, Pf4, Plppr1, Pnpla7, Prnd, Retsat, Rgs16, Rnf186, Rragd, S100g, Sat2, Serpinb1a, Slc10a1, Slc13a3, Slc15a3, Slc16a5, Slc17a1, Slc17a3, Slc22a5, Slc23a1, Slc25a20, Slc25a42, Slc27a2, Slc2a4, Slc34a2, Srd5a2, St8sia3, Sult1c2, Sult1e1, Sult2a1, Tex12, Tlcd4, Tmem139, Tmem205, Ttc41, Ugt2b1, Uroc1, Vnn1 (PMID 27225895)
- Aldh1a1, Aldh1a2 (PMID 16763553)

The compound results in increased expression of mRNA:
- Adamdec1, Aldoart2, Ampd3, Arg2, Bmal2, Bmper, Cdc27, Cds1, Cebpd, Ces2b, Clcn6, Cxcl2, Cyp1b1, Cyp51, Dlgap1, Dpysl2, Efhb, Fabp5, Far1, Fbn1, Fgf13, Flacc1, Gclc, Gcnt2, Gpr85, Hamp, Hmgcr, Hmgcs1, Hsd17b7, Idi1, Il1b, Kcns3, Lgi2, Lss, Ltbp2, Mis18a, Mss51, Mvd, Nfe2, Nnmt, Nsdhl, Olr1, Pcdhb4, Pcsk9, Pdk4, Pla2r1, Pmvk, Ppm1j, Ptprn, Rdh11, Reep1, S100a4, Scd2, Sfrp1, Shisa4, Slc9b2, Slco1a5, Slco4a1, Smim3, Spic, Stard4, Thbd, Tm7sf2, Tmem164, Tnf, Tnnt2, Tspan13, Tuba1a, Zc3h12a (PMID 27225895)

The compound affects the expression of mRNA:
- Acot2, Aldh1a3, Arhgap11a, Bard1, Bub1b, Cd40, Cdc6, Cdca7l, Crat, Cyp2b10, Cyp2b23, Depdc1b, Dtl, Ephx4, Itgb6, Kif20a, Kif20b, Kif23, Kitl, Mastl, Orc1, P2ry10b, Pole2, Spag5, Tnfsf18 (PMID 27225895)

The compound results in increased expression of protein:
- Hmox1, Ppara (PMID 20368269)
- Mstn (PMID 33034787)
- Socs3 (PMID 19330073)

The compound results in decreased expression of protein:
- Flot1 (PMID 12628479)
- Il6 (PMID 19330073)

The compound results in decreased phosphorylation of protein:
- Foxo1 (PMID 33034787)
- Stat3 (PMID 19330073)

Interactions in context:
- ABCC2 protein affects the transport of the compound (PMID 15955871)
- the compound inhibits the reaction [Carboplatin results in increased activity of and results in increased phosphorylation of AKT1 protein] (PMID 18483861)
- Cholesterol, Dietary inhibits the reaction [the compound results in decreased expression of ALDH1A2 mRNA] (PMID 16763553)
- [LDLR gene mutant form results in increased susceptibility to the compound] which affects the expression of BAX protein (PMID 26875785)
- [LDLR gene mutant form results in increased susceptibility to the compound] which affects the expression of BCL2 protein (PMID 26875785)
- [LDLR gene mutant form results in increased susceptibility to the compound] which results in increased cleavage of CASP3 protein (PMID 26875785)
- the compound inhibits the reaction [Carboplatin results in increased expression of CASP3 protein] (PMID 20368269)
- the compound inhibits the reaction [LEP gene mutant form results in increased expression of CCL2 mRNA] (PMID 18323514)
- the compound inhibits the reaction [Lipopolysaccharides results in increased expression of CCL2 mRNA] (PMID 18323514)
- the compound inhibits the reaction [Lipopolysaccharides results in increased expression of IFNB1 mRNA] (PMID 18323514)
- the compound inhibits the reaction [Palmitic Acid results in increased expression of IFNB1 mRNA] (PMID 18323514)
- the compound inhibits the reaction [Poly I-C results in increased expression of IFNB1 mRNA] (PMID 18323514)
- the compound inhibits the reaction [LEP gene mutant form results in increased expression of IL6 mRNA] (PMID 18323514)
- the compound inhibits the reaction [Lipopolysaccharides results in increased expression of IL6 mRNA] (PMID 18323514)
- the compound inhibits the reaction [Lipopolysaccharides results in increased secretion of IL6 protein] (PMID 18323514)
- the compound inhibits the reaction [Palmitic Acid results in increased expression of IL6 mRNA] (PMID 18323514)
- the compound inhibits the reaction [Poly I-C results in increased expression of IL6 mRNA] (PMID 18323514)
- the compound promotes the reaction [[Lipopolysaccharides co-treated with TNF] results in increased expression of IL6 protein] (PMID 17729120)
- [LDLR gene mutant form results in increased susceptibility to the compound] inhibits the reaction [Glucose results in increased secretion of INS1 protein] (PMID 26875785)
- [LDLR gene mutant form results in increased susceptibility to the compound] which results in decreased expression of INS1 protein (PMID 26875785)
- [LDLR gene mutant form results in increased susceptibility to the compound] which results in increased susceptibility to INS1 protein (PMID 26875785)
- the compound inhibits the reaction [Palmitic Acid results in increased phosphorylation of IRF3 protein] (PMID 18323514)
- LDLR gene mutant form results in increased susceptibility to the compound (PMID 26875785)
- [LDLR gene mutant form results in increased susceptibility to the compound] which results in decreased expression of SNAP25 protein (PMID 26875785)
- [LDLR gene mutant form results in increased susceptibility to the compound] which results in decreased expression of STX1A protein (PMID 26875785)
- [LDLR gene mutant form results in increased susceptibility to the compound] which results in decreased expression of VAMP2 protein (PMID 26875785)
- the compound inhibits the reaction [LEP gene mutant form results in increased expression of TNF mRNA] (PMID 18323514)
- the compound inhibits the reaction [Lipopolysaccharides results in increased expression of NOS2 mRNA] (PMID 18323514)
- the compound inhibits the reaction [Palmitic Acid results in increased expression of NOS2 mRNA] (PMID 18323514)
- the compound inhibits the reaction [Poly I-C results in increased expression of NOS2 mRNA] (PMID 18323514)
- the compound promotes the reaction [Glucose inhibits the reaction [Palmitoyl Coenzyme A analog binds to PPARA protein]] (PMID 18812576)
- SLCO1A4 protein affects the transport of the compound (PMID 19833843)
- the compound inhibits the reaction [Lipopolysaccharides results in increased phosphorylation of STAT1 protein] (PMID 18323514)
- the compound inhibits the reaction [Lipopolysaccharides results in increased expression of TNF mRNA] (PMID 18323514)
- the compound promotes the reaction [[Lipopolysaccharides co-treated with TNF] results in increased abundance of Nitric Oxide] (PMID 17729120)

Effects on cell and tissue processes:
- [LDLR gene mutant form results in increased susceptibility to the compound] which results in increased apoptotic process, in Islets of Langerhans, Cells (PMID 26875785)
- the compound inhibits the reaction [Carboplatin results in increased apoptotic process], in Myocytes, Cardiac (PMID 18483861)
- the compound inhibits the reaction [LDLR gene mutant form results in increased cholesterol biosynthetic process], in Plasma (PMID 26875785)
- the compound inhibits the reaction [LDLR gene mutant form results in increased cholesterol biosynthetic process], in Liver (PMID 26875785)
- [sarpogrelate co-treated with the compound] affects cytokine production involved in inflammatory response (PMID 26950217)
- [LDLR gene mutant form results in increased susceptibility to the compound] which results in increased gluconeogenesis, in Plasma (PMID 26875785)
- [sarpogrelate co-treated with the compound] affects macrophage derived foam cell differentiation (PMID 26950217)
- the compound inhibits the reaction [Carboplatin results in increased response to oxidative stress], in Heart (PMID 18483861)
- the compound inhibits the reaction [Carboplatin results in increased response to oxidative stress], in Myocytes, Cardiac (PMID 18483861)
- [sarpogrelate co-treated with the compound] affects smooth muscle cell proliferation (PMID 26950217)

Compound: Pravastatin (MeSH D017035)
